Text mining of the figure suggests these Homo sapiens genes: RYR2, RYR1, RYR3, IGF1R, NGF, BDNF

Caption: Calcineurin/NFAT signaling pathway. Calcineurin/nuclear factor of activated T-lymphocytes (NFAT) signaling activation in the nervous system is mainly induced by neurotrophins via their tyrosine kinase receptors, glutamate receptors, and nonligand-dependent receptors, such as voltage-gated Ca2+ channels in hippocampal neurons. The genes transcribed and the effects of these signaling pathways are cell-type dependent. Abbreviations: AMPA, α-amino-3-hydroxy-5-methyl-4-isoxazolepropionic acid; BDNF, brain-derived neurotrophic factor; GSK3, glycogen synthase kinase 3; IGF1R, insulin-like growth factor 1 receptor; IP3R, inositol 1,4,5-trisphosphate receptor; NF-κB, nuclear factor kappa B; NFATc, Ca2+-regulated NFATs; NGF, neurotrophin nerve growth factor; NMDA, N-methyl-D-aspartic acid; RCAN1, regulator of calcineurin 1; RyR; ryanodine receptor; TrkA, tropomyosin receptor kinase type 1; TrkB, tropomyosin receptor kinase type 2.
Paper: The Emerging Roles of the Calcineurin-Nuclear Factor of Activated T-Lymphocytes Pathway in Nervous System Functions and Diseases. Maulilio John Kipanyula, et al. J Aging Res. 2016;2016:5081021. PMC5002468, F1
Pathway figure: Calcineurin/NFAT signaling pathway
